Kinetic measurements of one enzymatic reaction
Alicyclobacillus acidocaldarius: carboxylesterase (EC 3.1.1.1). Source: Residues at the active site of the esterase 2 from Alicyclobacillus acidocaldarius involved in substrate specificity and catalytic activity at high temperature (PMID 11447219).
  - forward direction
  - forward direction; rate law Michaelis-Menten; recombinant; pH 7.1, 70 °C; kcat/Km(p-Nitrophenyl tetradecanoate) 3e+06 M^-1 s^-1, Km(p-Nitrophenyl tetradecanoate) 3.1e-05 M, kcat 105 s^-1

Reaction: H2O + p-Nitrophenyl tetradecanoate <-> Myristic acid + p-Nitrophenol (SABIO-RK)